Reaction: Isopentenyl diphosphate + cis,trans-Farnesyl diphosphate <-> Diphosphate + Polyprenyl diphosphate (SABIO-RK)

Lactobacillus plantarum: ditrans,polycis-undecaprenyl-diphosphate synthase [(2E,6E)-farnesyl-diphosphate specific] (EC 2.5.1.31).
  - Isopentenyl diphosphate + cis,trans-Farnesyl diphosphate => Diphosphate + Polyprenyl diphosphate; rate law Michaelis-Menten; pH 7.5, 35 °C; Km(cis,trans-Farnesyl diphosphate) 0.000305 M, Vmax 0.0111 katal l^-1, concentration(Isopentenyl diphosphate) 6e-05 M